Organism: Rattus norvegicus (Rat)

Sub-pathway: UMP from uridine
Step 1 of 1: Uridine-cytidine kinase 2, gene Uck2, UniProt Q9QYG8, EC 2.7.1.48
  uridine + ATP = UMP + ADP + H(+) [RHEA:16825]
  cytidine + ATP = CMP + ADP + H(+) [RHEA:24674]
  Evidence for the pathway: by similarity

Pathway: UMP biosynthesis via salvage pathway (pyrimidine metabolism) in Rattus norvegicus (Rat).
